reductive acetyl-CoA pathway
KEGG reaction R13208

Equation:
ATP + 2 NADPH + 2 CO2 + CoA + NADH + 2 Reduced ferredoxin + 5 H+ <=> ADP + 2 NADP+ + Acetyl-CoA + Orthophosphate + NAD+ + 2 Oxidized ferredoxin + 2 H2O

Compounds:
- H2O (C00001, H2O)
- ATP (C00002, C10H16N5O13P3)
- NAD+ (C00003, C21H28N7O14P2)
- NADH (C00004, C21H29N7O14P2)
- NADPH (C00005, C21H30N7O17P3)
- NADP+ (C00006, C21H29N7O17P3)
- ADP (C00008, C10H15N5O10P2)
- Orthophosphate (C00009, H3PO4)
- CoA (C00010, C21H36N7O16P3S)
- CO2 (C00011, CO2)
- Acetyl-CoA (C00024, C23H38N7O17P3S)
- H+ (C00080, H)
- Reduced ferredoxin (C00138)
- Oxidized ferredoxin (C00139)

Comment:
- Defined by: R07157 + R10243 + R00134 + R00943 + R01655 + R01220 + R07168
